50S ribosomal protein L23 (rplW, PA4261)

Organism: Pseudomonas aeruginosa PAO1
Location: Cytoplasmic
General function: cellular protein metabolic process, translation
Specific function: structural constituent of ribosome, nucleotide binding

Gene Ontology:
Component: intracellular; ribosome
Function: structural constituent of ribosome; nucleotide binding
Process: cellular protein metabolic process; translation